IL12B (interleukin 12B (natural killer cell stimulatory factor 2, cytotoxic lymphocyte maturation factor 2, p40))
Signalling relations curated in SPIKE. Organism: Homo sapiens.

Member of: IL12(A-B) (complex); Class-I helical cytokines (family); IL23A-IL12B (complex)
Upstream: NFkB_sub_II activates (+) IL12B by transcription regulation. Imported rom Kegg by Jeckie Assa [Ma 2004, PMID 14688340]
Upstream: AP-1_I activates (+) IL12B by transcription regulation. Imported from Kegg by Jekis Assa [Cao 2002, PMID 12421951] [Ma 2004, PMID 14688340]
Upstream: NFkB activates (+) IL12B by transcription regulation [Murphy TL 1995, PMID 7565674]
Interacts with: IL12B [PMID 7527811]; IL12B [PMID 7527811]; IL23A (IP) [PMID 11114383]; IL12A (Y2H) [PMID 7527811, 17145710]